(5R)-5-O-(beta-D-galactosyl)-5-hydroxy-L-lysyl-[collagen] (cpd42370) in ModelSEED biochemistry

Formed in:
- H2O + (5R)-5-O-[alpha-D-glucosyl-(1->2)-beta-D-galactosyl]-5-hydroxy-L-lysyl-[collagen] <=> D-Glucose + (5R)-5-O-(beta-D-galactosyl)-5-hydroxy-L-lysyl-[collagen] (rxn48662)
- UDP-D-galactopyranose + (5R)-5-hydroxy-L-lysyl-[collagen] <=> UDP + H+ + (5R)-5-O-(beta-D-galactosyl)-5-hydroxy-L-lysyl-[collagen] (rxn48768)
Consumed in:
- UDP-glucose + (5R)-5-O-(beta-D-galactosyl)-5-hydroxy-L-lysyl-[collagen] <=> UDP + H+ + (5R)-5-O-[alpha-D-glucosyl-(1->2)-beta-D-galactosyl]-5-hydroxy-L-lysyl-[collagen] (rxn48763)